Text mining of the figure suggests these Homo sapiens genes: DPP4, ULK1, HSPB1, SQSTM1, BECN1, GPX2, PCBP2, GPX4, ZEB1, KEAP1, TRAF6, CTNNB1, MIR3612, FKBP4, SCOC, NBR1, FEZ1, PHGDH, ETV4, EMP1, MTOR, HSPA5, HMGB1

Caption: Overlapping targets between autophagy and metabolic pathways implicated in ferroptosis in BC. In the formation of autolysosome, an endless stream of mechanisms are involved. The key regulators, such as PI3K-AKT-mTOR, AMPK, lncRNA, miRNA, GPX4, HO1, DFO and other signaling pathways, which rolling in the progress of metabolic pathways of ferroptosis in BC
Paper: Ferroptosis-autophagy crosstalk in bladder cancer: mechanisms and therapeutic implications. Youzhi Wang, et al. Mol Cancer. 2026;25(NA). PMC13037127, F3
Pathway figure: Overlapping targets between autophagy and metabolic pathways implicated in ferroptosis in BC
